Top 25 mRNA-hub genes in baseline analysis
Transcriptomic and functional pathway features were associated with survival after pathological complete response to neoadjuvant chemotherapy in breast cancer. Takashi Takeshita, et al. Am J Cancer Res. 2020;10(8):2555-2569. PMC7471342, F1

The top 25 mRNA-hub genes in baseline analysis. (A) mRNA hub gene network and (B) Venn diagram. Category 1, we divided BC patients into two groups with clinical integrity, clinical concordance versus discordance. Clinical concordance was defined as a group of patients who were pCR/not relapsed and non-pCR/relapsed, according to NAC. On the other hand, clinical discordance was defined as a group of patients who were pCR/relapsed and non-pCR/not relapsed, according to NAC. Category 2, we divided NAC treated BC patients according to whether they relapsed in the group having pCR. Two microarray data sets GSE32603 and GSE87455 were downloaded from the GEO database. The data were processed by unpaired t-test (P<0.05, |log2FC| >0.17). Abbreviations: BC, breast cancer; pCR, pathological complete response; NAC, neoadjuvant chemotherapy; GEO, Gene Expression Omnibus.

Candidate Homo sapiens genes, from OCR of the figure and alias matching: RPS6, RPS2, RPLP0, YWHAE, RPL4, PTK2, CSK, RPS14, JUN, HNRNPK, AKT2, RPS3, ILK, RPS20, FYN, SHC1, RPS9, PARP1, PPARG, ITCH, WWP1, RPL3, PSMD4, UBD, CDC34, SKP1, RPS16, EGFR, TSG101, CTNNB1, ERBB2, APP, TRA, TP53, HSP90AA1
